# Osteoporosis, Postmenopausal
Organism: Homo sapiens
Source: DisGeNet, disease

Members (7):
- CAT, IL1B, IL6, PTH, TGFB1, TNF, WNT1